# CDYL (chromodomain Y like)

Organism: Homo sapiens
Source: CollecTRI2
Regulator class: transcription cofactor
Content: signed links from curated resources and from text mining of abstracts (ExTRI2); counts in brackets are statements of an increase or a decrease

Activated targets (4):
- TNRC6A (trinucleotide repeat containing adaptor 6A): ExTRI2 (3 up, 0 down); PMID 33531835, 34729026, 37465084
- CDY1B (chromodomain Y-linked 1B): ExTRI2; PMID 10192397
- CTNNB1 (catenin beta 1): ExTRI2 (2 up, 0 down); PMID 32158757
- YAP1 (Yes1 associated transcriptional regulator): ExTRI2; PMID 32321304

Repressed targets (14):
- SOX9 (SRY-box transcription factor 9): ExTRI2 (2 up, 1 down); PMID 37155872
- CKS1B (CDC28 protein kinase regulatory subunit 1B): ExTRI2; PMID 36464171
- NTRK3 (neurotrophic receptor tyrosine kinase 3): ExTRI2; PMID 19061646
- MYC (MYC proto-oncogene, bHLH transcription factor): ExTRI2; PMID 30968727
- RPA1 (replication protein A1): ExTRI2; PMID 32201722
- TP53INP1 (tumor protein p53 inducible nuclear protein 1): ExTRI2; PMID 32741666
- VGF (VGF nerve growth factor inducible): ExTRI2; PMID 30665597
- TNFSF11 (TNF superfamily member 11): ExTRI2; PMID 35353073
- WNT4 (Wnt family member 4): ExTRI2 (0 up, 3 down); PMID 37155872
- RHOA (ras homolog family member A): ExTRI2; PMID 28076783
- KCNB1 (potassium voltage-gated channel subfamily B member 1): ExTRI2 (0 up, 2 down); PMID 35119221
- SCN8A (sodium voltage-gated channel alpha subunit 8): ExTRI2 (0 up, 2 down); PMID 28842554
- CDKN1C (cyclin dependent kinase inhibitor 1C): ExTRI2 (0 up, 2 down); PMID 31367252
- BDNF (brain derived neurotrophic factor): ExTRI2 (0 up, 2 down); PMID 24671995

Targets with no sign in the literature, given a negative sign by the database's default rules (1):
- SCN10A (sodium voltage-gated channel alpha subunit 10): ExTRI2; PMID 28842554
